Possible Homo sapiens genes, matched automatically to the figure's text: EGF, PARP14, PIN1
Possible Mus musculus genes, matched automatically to the figure's text: pk, Egf, Parp14, Myc, H3, Pin1

Caption: ERK- and JNK-mediated phosphorylation of PKM2 is at the crossroad between proliferation and apoptosis. PKM2 acts as master regulator of the Warburg effect. Of the many posttranslational modifications, phosphorylation of PKM2 by either ERK or JNK1 dictates distinct outcomes. In quiescent cells, PKM2 is present as a tetrameric protein associated with elevated enzymatic activity. When cells receive a growth stimulus, activation of ERK drives phosphorylation of tetrameric PKM2. Phosphorylated PKM2 is then cis-trans isomerized by PIN1 allowing dissociation of tetrameric PKM2 to monomers. Monomeric PKM2 enters the nucleus where it acts as histone-binding protein allowing gene expression regulation of both glycolytic enzymes and cell cycle regulators (i.e., c-Myc, cyclin D1). Besides, accumulation of reactive oxygen species (ROS) in the cytoplasm promotes activation of JNK1, which can phosphorylate and enhance PKM2 activation, allowing cells to reduce their antioxidant capacity and induce apoptosis. Notably, enhanced expression of PARP14 in cancer cells suppresses JNK1-mediated phosphorylation and activation of PKM2, providing therefore survival advantages to cancer cells. PARP14 by suppressing JNK1 activity contributes to maintain low PKM2 activity and, combined with a robust glycolysis, leads to an accumulation of glycolytic intermediates, including precursors of nucleic acids, lipids, and amino acids. This accumulation provides a metabolic bottleneck allowing glycolytic intermediates to be redirected toward biosynthesis, fueling through the pentose phosphate pathway for DNA synthesis and thereby contributing to the rapid cell proliferation seen in tumors
Paper: The ERK and JNK pathways in the regulation of metabolic reprogramming. Salvatore Papa, et al. Oncogene. 2019;38(13):2223-2240. PMC6398583, F4
Pathway figure: ERK- and JNK-mediated phosphorylation of PKM2 is at the crossroad between proliferation and apoptosis
